Metabolic pathways for bio-upcycling of TPA
Biotechnological Plastic Degradation and Valorization Using Systems Metabolic Engineering. Ga Hyun Lee, et al. Int J Mol Sci. 2023 Oct;24(20). PMC10607142, F5

Metabolic pathways for bio-upcycling of TPA. Single reactions are denoted with a solid line, while multiple reactions are represented with a dashed line. 1: TPA dioxygenase; 2: DCD dehydrogenase; 3: PCA 3,4-dioxygenase; 4: 3-carboxy-cis,cis-muconate cycloisomerase; 5: 4-carboxymuconolactone decarboxylase; 6: 3-oxoadipate enol-lactonase; 7: p-hydroxybenzoate hydroxylase; 8: PCA decarboxylase; 9: catechol hydrolase; 10: O-methyltransferase; 11: TPA decarboxylase and benzoic acid CoA ligase; 12: cyclohexa-1,5-dienecarbonyl-CoA hydratase, 6-hydroxycyclohex-1-ene-1-carboxyl-CoA dehydrogenase, 6-oxo-cyclohex-1-ene-carbonyl-CoA hydrolase; 13: crotonase; 14: β-hydroxybutyryl-CoA dehydrogenase, acetyl-CoA acetyltransferase; ND: not determined.
